Regulator: HES2 (hes family bHLH transcription factor 2)
Species: Homo sapiens
Database: CollecTRI2
Regulator class: DNA-binding transcription factor
Content: signed links from curated resources and from text mining of abstracts (ExTRI2); counts in brackets are statements of an increase or a decrease

Activated targets (2):
- SLC8A1 (solute carrier family 8 member A1): ExTRI2; PMID 17872499
- POU5F1 (POU class 5 homeobox 1): ExTRI2; PMID 18764734
